DIRAS1
Organism: Homo sapiens
Identifier: O95057
Protein name: GTP-binding protein Di-Ras1

Regulation collected from pathway and interaction resources:
- Binding partners, no direction known: RAP1GDS1 [HINT, HuRI; PMID 33961781]

Intercellular roles and location: intracellular, plasma membrane